Pathway: Carbohydrate biosynthesis
Organism: Arabidopsis thaliana (Mouse-ear cress)

Class: Carbohydrate biosynthesis

Member: Trifunctional UDP-glucose 4,6-dehydratase/UDP-4-keto-6-deoxy-D-glucose 3,5-epimerase/UDP-4-keto-L-rhamnose-reductase RHM1, gene RHM1 (At1g78570), UniProt Q9SYM5, EC 4.2.1.76, 1.1.1.-, 5.1.3.-
  UDP-alpha-D-glucose = UDP-4-dehydro-6-deoxy-alpha-D-glucose + H2O [RHEA:21500]
  Cofactors: NAD(+), NADP(+)
  Location: Cytoplasm, cytosol
  Function: Trifunctional enzyme involved in UDP-beta-L-rhamnose biosynthesis, a precursor of the primary cell wall components rhamnogalacturonan I (RG-I) and rhamnogalacturonan II (RG-II) (PubMed:14671019, PubMed:17190829, PubMed:19056285). Plays a major role in supplying UDP-rhamnose for flavonol biosynthesis (PubMed:18757557). Catalyzes the dehydration of UDP-glucose to form UDP-4-dehydro-6-deoxy-D-glucose followed by the epimerization of the C3' and C5' positions of UDP-4-dehydro-6-deoxy-D-glucose to form UDP-4-keto-beta-L-rhamnose and the reduction of UDP-4-keto-beta-L-rhamnose to yield UDP-beta-L-rhamnose (By similarity).
  Evidence for the pathway: curator inference
Member: Trifunctional UDP-glucose 4,6-dehydratase/UDP-4-keto-6-deoxy-D-glucose 3,5-epimerase/UDP-4-keto-L-rhamnose-reductase RHM2, gene RHM2 (At1g53500), UniProt Q9LPG6, EC 4.2.1.76, 1.1.1.-, 5.1.3.-
  UDP-alpha-D-glucose = UDP-4-dehydro-6-deoxy-alpha-D-glucose + H2O [RHEA:21500] PMID:17190829
  UDP-4-dehydro-6-deoxy-alpha-D-glucose = UDP-4-dehydro-beta-L-rhamnose [RHEA:56888] PMID:17190829
  UDP-4-dehydro-beta-L-rhamnose + NADPH + H(+) = UDP-beta-L-rhamnose + NADP(+) [RHEA:56892] PMID:17190829
  Cofactors: NAD(+), NADP(+)
  Evidence for the pathway: curator inference
Member: Trifunctional UDP-glucose 4,6-dehydratase/UDP-4-keto-6-deoxy-D-glucose 3,5-epimerase/UDP-4-keto-L-rhamnose-reductase RHM3, gene RHM3 (At3g14790), UniProt Q9LH76, EC 4.2.1.76, 1.1.1.-, 5.1.3.-
  UDP-alpha-D-glucose = UDP-4-dehydro-6-deoxy-alpha-D-glucose + H2O [RHEA:21500]
  Cofactors: NAD(+), NADP(+)
  Evidence for the pathway: curator inference
